Relations of Homo sapiens RPA3 in Comparative Toxicogenomics Database, through Pathway Commons
This database curates links between chemicals and genes. Its gene-to-gene pairs are inferred by rule, often only because both genes are linked to the same chemical, so the cited papers may not show a direct effect.

RPA3 has its expression controlled by FGF2 [PMID 37664457].
RPA3 has its state changed by OGA.
RPA3 is affected by (-)-quinic acid [PMID 21751221]; 17beta-estradiol [PMID 19167446, 23019147, 32145629]; Arsenic [PMID 25304211]; Arsenic Trioxide [PMID 17530438]; CGP 52608 [PMID 28238834]; Enterolactone [PMID 19167446]; Resveratrol [PMID 19167446]; Vitamin E [PMID 16797527]; aflatoxin B1 [PMID 27153756]; all-trans-retinoic acid [PMID 21934132]; benzo[a]pyrene [PMID 27901495, 30157460, 33411230]; bisphenol A [PMID 21786754, 30903817, 31601247, 37567409]; bortezomib [PMID 17659339]; cadmium dichloride [PMID 12760830]; cannabidiol [PMID 36519830]; cisplatin [PMID 27594783, 30871063]; cobalt dichloride [PMID 19376846]; copper(II) sulfate [PMID 19549813]; coumestrol [PMID 19167446]; cyclosporin A [PMID 20106945, 21632981, 25562108]; dicrotophos [PMID 28302478]; diethylstilbestrol [PMID 15766595]; enzyme inhibitor [PMID 23301498]; fenpyroximate [PMID 33512557]; folic acid [PMID 16361273].
RPA3 is affected by fulvestrant [PMID 31601247]; hydrogen peroxide [PMID 21751221]; hydroxytyrosol [PMID 16797527]; ivermectin [PMID 32959892]; kaempferol [PMID 16797527]; nickel subsulfide [PMID 12760830]; ouabain [PMID 17268060]; perfluorooctanoic acid [PMID 26879310]; phenobarbital [PMID 19159669]; poly(propyleneimine) analog [PMID 16308212]; potassium dichromate [PMID 23718831]; quercetin [PMID 16797527]; sodium arsenite [PMID 28595984, 34032870]; troglitazone [PMID 19140230]; urethane [PMID 28818685]; valproic acid [PMID 25979313, 29154799]; vorinostat [PMID 27188386].
RPA3 is in a complex with RORA.